Decrease, Steroidogenic acute regulatory protein (STAR) leads to Reduction, Cholesterol transport in mitochondria
Key event relationship 436, AOP-Wiki
Upstream event: Decrease, Steroidogenic acute regulatory protein (STAR)
Downstream event: Reduction, Cholesterol transport in mitochondria

Taxa (evidence): mammals (high)
Life stages: All life stages (high)
Sex: Mixed (high)

Part of:
- PPARα activation in utero leading to impaired fertility in males (AOP 18)

Description:
Steroidogenic acute regulatory protein (StAR) mediates the cholesterol transport from the outer to the inner mitochondrial membrane, where it undergoes side chain cleavage by cytochrome P-450 enzyme (P450scc) that yields the steroid precursor, pregnenolone (Besman et al. 1989). The cholesterol transfer within the mitochondria is the rate-limiting step in the production of steroid hormones. Therefore reduced amount/activity of the StAR impairs the cholesterol delivery that is necessary for the hormone biosynthesis.

Evidence collection:
The KER describes a generally recognized and understood process, i.e. canonical knowledge. The aim of the literature search was therefore to identify review articles and book chapters that summarise the canonical knowledge. PubMed was searched using key words related to steroidogenesis. The search was restricted to reviews from the last 10 years.

Biological plausibility:
The first step in steroidogenesis takes place within mitochondria. Cholesterol, the precursor molecule of steroids, is stored in either the plasma membrane or lipid droplets primarily of steroidogenic cells. These include theca cells and luteal cells in the ovary, Leydig cells in the testis and cells in the adrenal cortex, brain and placenta. The cholesterol delivery to the inner mitochondrial membrane (IMM), which contains insignificant cholesterol amounts, is accomplished either by ATP-dependent vesicular transport or through non-vesicular transport through protein carriers (Aghazadeh et al., 2015).
The non-vesicular transport of the hydrophobic cholesterol through the aqueous intermembrane space of the mitochondria is regulated by the transduceosome protein complex. The complex is assembled upon hormonal stimulation and consists of cytosolic proteins, including StAR and outer mitochondrial membrane ones like voltage-dependent anion channel 1 (VDAC1) and translocator protein (TSPO) (Aghazadeh et al., 2015). It is hypothesized that kinases, with the most prominent being protein kinase A (PKA), activate transcription factors that trigger StAR transcription and also activate StAR protein (Tugaeva & Sluchanko, 2019). Subsequently, StAR binds cholesterol and in response TSPO and VDAC1 shuttle cholesterol to P450scc. The cholesterol transfer through the tranduceosome accounts for more than 70% of the cholesterol transport to the mitochondria, therefore, any decrease on StAR levels would result in a decrease of cholesterol transport (Miller, 2017). This estimation refers to non-steroidogenic cells, and non-vesicular transport is estimated to be higher in steroidogenic cells, as it is more efficient.

Empirical evidence:
The role of StAR in cholesterol transport becomes evident in individuals with StAR deficiency. These individuals have a condition called congenital lipoid adrenal hyperplasia (LCAH), characterized by an inability to synthesize steroids and accumulated fatty deposits in steroidogenic cells, attributed to the failure of cholesterol transport to mitochondria (Stocco, 2002). These individuals can have underdeveloped genitalia and may require lifelong hormone replacement therapy. Additionally, mouse StAR knock-out studies treated with corticosteroid replacement demonstrate the same phenotype (Caron et al., 1997; Hasegawa et al., 2000).
Down-regulation of StAR and impaired steroidogenesis was reported upon exposure to phthalates i.a. (Barlow et al. 2003), (Borch et al. 2006), for details see Table 1.
| | | KE: StAR, decrease | KE: Cholesterol transport, decrease | |
Compound | Species | Effect level | | | Details | References
Phthalate (DBP) | rat | LOEL=500 mg/kg/day | mRNA StAR decrease (by ~34%) | reduced Leydig cell lipid content | | (Barlow et al. 2003)
Phthalate (DBP) | rat | LOEL=500 mg/kg/day (GD12-19) | | decrease uptake of cholesterol Leydig cell mitochondria | decreased testosterone, decreased expression of scavenger receptor B1, P450(SCC), steroidogenic acute regulatory protein, and cytochrome p450c17 | (Thompson, Ross, and Gaido 2004)
Phthalate (DBP) | rat | LOEL=500 mg/kg | mRNA and protein StAR decrease | | 1 dose, Time course analysis (0,5,1,2,3,6,12,18, 24h killed at GD), decreased testosterone in foetal testis | (Thompson et al. 2005)
Phthalate (DEHP) | rat | LOEL=300 mg/ kg/day | mRNA StAR decrease | | dose-dependently reduced StAR, TSOP mRNA (GD 21 testes), also on protein levels in Leydig cells | (Borch et al. 2006)
Phthalate (DBP) | rat | LOEL=500 mg/kg/day, (GD12 to 21) | mRNA StAR decrease | | Testes examined GD 16, 19, and 21, cytochrome P450 side chain cleavage, cytochrome P450c17, decrease. Testicular testosterone and androstenedione decreased (GD 19 and 21) | (Shultz 2001)
Phthalate (MEHP) | rat | LOEC=250 μM | protein StAR decrease (immature and adult Leydig cells) | cholesterol transport, decrease (into the mitochondria of immature and adult Leydig cells | decreased testosterone by approximately 60%, in vitro ( immature and adult Leydig cells) | (Svechnikov, Svechnikova, and Söder 2008)
Phthalate (DBP) | rat | LOEL=500 mg/kg/day | mRNA StAR decrease | | GD 12 -20, examinations on GD20 | (Johnson et al. 2011)
Table 1 Summary table of empirical support for this KER. LOEC-lowest effect concentration, LOEL- lowest observed effect level, Dibutyl phthalate (DBP), Di-2-ethylhexyl phthalate (DEHP), mono(2-ethylhexyl) phthalate (MEHP).

Uncertainties and inconsistencies:
Some steroidogenesis is independent of StAR; when nonsteroidogenic cells are transfected with the P450scc system, they convert cholesterol to pregnenolone at about 14% of the StAR-induced rate (Lin et al. 1995). The mechanism of StAR-independent steroidogenesis is unclear (Miller and Auchus 2011). Johnson et al proposed the involvment of sterol regulatory element–binding protein (SREBP) in phthalate mediated disruption of steroidogenesis. Their study showed lipid metabolism pathways transcriptionally regulated by SREBP were inhibited in the rat but induced in the mouse, and this differential species response corresponded with repression of the steroidogenic pathway. In rats exposed to 100 or 500 mg/kg DBP from gestational days (GD) 16 to 20, a correlation was observed between GD20 testis steroidogenic inhibition and reductions of testis cholesterol synthesis endpoints including testis total cholesterol levels (Johnson et al. 2011).
Additionally, the non-StAR-dependent transport can occur through vesicular transport or through non-specific lipid transport proteins called sterol carrier protein 2 or x (SCP2/SCPx) (Galano et al., 2022). These transport proteins are hypothesized to be a supplementary mechanism to StAR dependent cholesterol transport.

Known modulating factors:
Mutations affecting S194 and S187 phosphorylation sites of StAR lead to LCAH (Aghazadeh et al., 2015). Phosphorylation of S194 can induce StAR activity by two-fold.
Modulating Factor (MF) | MF Specification | Effect(s) on the KER | Reference(s)
| | |

Time scale:
It is estimated that one molecule of StAR protein can transport 400 molecules of cholesterol per minute (Elustondo et al., 2017).

Taxonomic applicability:
Taxonomic applicability.
The steroidogenic acute regulatory protein (StAR or STARD1) belongs to the larger family of START proteins, which all include a steroidogenic acute regulatory domain (STARD) (Tugaeva & Sluchanko, 2019). This domain can be found in genomes from plants, bacteria, protists, and animals, but not in archaea or yeast (Tugaeva & Sluchanko, 2019). However, the STARD1 subfamily is found in vertebrates.
Life stage applicability
StAR expression starts during fetal life (Men et al., 2017).
Sex applicability
This KER is applicable to both sexes as the role of StAR is essential for both (Lin et al., 1995; Stocco 2002; Miller, 2011).

References:
Aghazadeh, Y., Zirkin, B. R., & Papadopoulos, V. (2015). Pharmacological Regulation of the Cholesterol Transport Machinery in Steroidogenic Cells of the Testis. In Vitamins and Hormones (Vol. 98, pp. 189–227). Academic Press Inc. https://doi.org/10.1016/bs.vh.2014.12.006 Barlow, Norman J, Suzanne L Phillips, Duncan G Wallace, Madhabananda Sar, Kevin W Gaido, and Paul M D Foster. 2003. “Quantitative Changes in Gene Expression in Fetal Rat Testes Following Exposure to Di(n-Butyl) Phthalate.” Toxicological Sciences : An Official Journal of the Society of Toxicology 73 (2) (June): 431–41. doi:10.1093/toxsci/kfg087.
Besman, M J, K Yanagibashi, T D Lee, M Kawamura, P F Hall, and J E Shively. 1989. “Identification of Des-(Gly-Ile)-Endozepine as an Effector of Corticotropin-Dependent Adrenal Steroidogenesis: Stimulation of Cholesterol Delivery Is Mediated by the Peripheral Benzodiazepine Receptor.” Proceedings of the National Academy of Sciences of the United States of America 86 (13) (July): 4897–901.
Borch, Julie, Stine Broeng Metzdorff, Anne Marie Vinggaard, Leon Brokken, and Majken Dalgaard. 2006. “Mechanisms Underlying the Anti-Androgenic Effects of Diethylhexyl Phthalate in Fetal Rat Testis.” Toxicology 223 (1-2) (June 1): 144–55. doi:10.1016/j.tox.2006.03.015.
Caron, K. M., Soo, S.-C., Wetsel, W. C., Stocco, D. M., Clark, B. J., & Parker, K. L. (1997). Targeted disruption of the mouse gene encoding steroidogenic acute regulatory protein provides insights into congenital lipoid adrenal hyperplasia. In Medical Sciences (Vol. 94). www.pnas.org.
Elustondo, P., Martin, L. A., & Karten, B. (2017). Mitochondrial cholesterol import. Biochimica et Biophysica Acta - Molecular and Cell Biology of Lipids, 1862(1), 90–101. https://doi.org/10.1016/j.bbalip.2016.08.012
Galano, M., Venugopal, S., & Papadopoulos, V. (2022). Role of STAR and SCP2/SCPx in the Transport of Cholesterol and Other Lipids. In International Journal of Molecular Sciences (Vol. 23, Issue 20). MDPI. https://doi.org/10.3390/ijms232012115
Hasegawa, T., Zhao, L., Caron, K. M., Majdic, G., Suzuki, T., Shizawa, S., Sasano, H., & Parker, K. L. (2000). Developmental Roles of the Steroidogenic Acute Regulatory Protein (StAR) as Revealed by StAR Knockout Mice. In Molecular Endocrinology (Vol. 14). https://academic.oup.com/mend/article/14/9/1462/2751100 Johnson, Kamin J, Erin N McDowell, Megan P Viereck, and Jessie Q Xia. 2011. “Species-Specific Dibutyl Phthalate Fetal Testis Endocrine Disruption Correlates with Inhibition of SREBP2-Dependent Gene Expression Pathways.” Toxicological Sciences : An Official Journal of the Society of Toxicology 120 (2) (April): 460–74. doi:10.1093/toxsci/kfr020.
Lin, D, T Sugawara, J F Strauss, B J Clark, D M Stocco, P Saenger, A Rogol, and W L Miller. 1995. “Role of Steroidogenic Acute Regulatory Protein in Adrenal and Gonadal Steroidogenesis.” Science (New York, N.Y.) 267 (5205) (March 24): 1828–31.
Men, Y., Fan, Y., Shen, Y., Lu, L., & Kallen, A. N. (2017). The steroidogenic acute regulatory protein (StAR) is regulated by the H19/let-7 axis. Endocrinology, 158(2), 402–409. https://doi.org/10.1210/en.2016-1340
Miller, W. L. (2017). Steroidogenesis: Unanswered Questions. In Trends in Endocrinology and Metabolism (Vol. 28, Issue 11, pp. 771–793). Elsevier Inc. https://doi.org/10.1016/j.tem.2017.09.002 Miller, Walter L, and Richard J Auchus. 2011. “The Molecular Biology, Biochemistry, and Physiology of Human Steroidogenesis and Its Disorders.” Endocrine Reviews 32 (1) (February): 81–151. doi:10.1210/er.2010-0013.
Shultz, V. D. 2001. “Altered Gene Profiles in Fetal Rat Testes after in Utero Exposure to Di(n-Butyl) Phthalate.” Toxicological Sciences 64 (2) (December 1): 233–242. doi:10.1093/toxsci/64.2.233.
Stocco, D. M. (2002). Clinical disorders associated with abnormal cholesterol transport: mutations in the steroidogenic acute regulatory protein. www.elsevier.com/locate/mce Svechnikov, Konstantin, Irina Svechnikova, and Olle Söder. 2008. “Inhibitory Effects of Mono-Ethylhexyl Phthalate on Steroidogenesis in Immature and Adult Rat Leydig Cells in Vitro.” Reproductive Toxicology (Elmsford, N.Y.) 25 (4) (August): 485–90. doi:10.1016/j.reprotox.2008.05.057.
Thompson, Christopher J, Susan M Ross, and Kevin W Gaido. 2004. “Di(n-Butyl) Phthalate Impairs Cholesterol Transport and Steroidogenesis in the Fetal Rat Testis through a Rapid and Reversible Mechanism.” Endocrinology 145 (3) (March): 1227–37. doi:10.1210/en.2003-1475.
Thompson, Christopher J, Susan M Ross, Janan Hensley, Kejun Liu, Susanna C Heinze, S Stanley Young, and Kevin W Gaido. 2005. “Differential Steroidogenic Gene Expression in the Fetal Adrenal Gland versus the Testis and Rapid and Dynamic Response of the Fetal Testis to Di(n-Butyl) Phthalate.” Biology of Reproduction 73 (5) (November): 908–17. doi:10.1095/biolreprod.105.042382.
Tugaeva, K. V., & Sluchanko, N. N. (2019). Steroidogenic Acute Regulatory Protein: Structure, Functioning, and Regulation. In Biochemistry (Moscow) (Vol. 84, pp. 233–253). Pleiades journals. https://doi.org/10.1134/S0006297919140141